RHEA:15509: beta-1,4-mannosyl-glycoprotein 4-beta-N-acetylglucosaminyltransferase

Enzyme classification: EC 2.4.1.144, beta-1,4-mannosyl-glycoprotein 4-beta-N-acetylglucosaminyltransferase
Equation: N(4)-{beta-D-GlcNAc-(1->2)-alpha-D-Man-(1->3)-[beta-D-GlcNAc-(1->2)-alpha-D-Man-(1->6)]-beta-D-Man-(1->4)-beta-D-GlcNAc-(1->4)-beta-D-GlcNAc}-L-asparaginyl-[protein] + UDP-N-acetyl-alpha-D-glucosamine = N(4)-{beta-D-GlcNAc-(1->2)-alpha-D-Man-(1->3)-[beta-D-GlcNAc-(1->4)]-[beta-D-GlcNAc-(1->2)-alpha-D-Man-(1->6)]-beta-D-Man-(1->4)-beta-D-GlcNAc-(1->4)-beta-D-GlcNAc}-L-asparaginyl-[protein] + UDP + H(+)
Left side:
- N(4)-{beta-D-GlcNAc-(1->2)-alpha-D-Man-(1->3)-[beta-D-GlcNAc-(1->2)-alpha-D-Man-(1->6)]-beta-D-Man-(1->4)-beta-D-GlcNAc-(1->4)-beta-D-GlcNAc}-L-asparaginyl-[protein]: GENERIC:13526; reactive part N(4)-{beta-D-GlcNAc-(1->2)-alpha-D-Man-(1->3)-[beta-D-GlcNAc-(1->2)-alpha-D-Man-(1->6)]-beta-D-Man-(1->4)-beta-D-GlcNAc-(1->4)-beta-D-GlcNAc}-L-Asn residue (CHEBI:60651)
- UDP-N-acetyl-alpha-D-glucosamine [UDP-N-acetyl-α-D-glucosamine(2−)]: CHEBI:57705; formula C17H25N3O17P2, charge -2; SMILES CC(=O)N[C@H]1[C@@H](OP(=O)([O-])OP(=O)([O-])OC[C@H]2O[C@@H](n3ccc(=O)[nH]c3=O)[C@H](O)[C@@H]2O)O[C@H](CO)[C@@H](O)[C@@H]1O
Right side:
- N(4)-{beta-D-GlcNAc-(1->2)-alpha-D-Man-(1->3)-[beta-D-GlcNAc-(1->4)]-[beta-D-GlcNAc-(1->2)-alpha-D-Man-(1->6)]-beta-D-Man-(1->4)-beta-D-GlcNAc-(1->4)-beta-D-GlcNAc}-L-asparaginyl-[protein]: GENERIC:14371; reactive part N(4)-{beta-D-GlcNAc-(1->2)-alpha-D-Man-(1->3)-[beta-D-GlcNAc-(1->4)]-[beta-D-GlcNAc-(1->2)-alpha-D-Man-(1->6)]-beta-D-Man-(1->4)-beta-D-GlcNAc-(1->4)-beta-D-GlcNAc}-L-Asp residue (CHEBI:139504)
- UDP [UDP(3−)]: CHEBI:58223; formula C9H11N2O12P2, charge -3; SMILES O=c1ccn([C@@H]2O[C@H](COP(=O)([O-])OP(=O)([O-])[O-])[C@@H](O)[C@H]2O)c(=O)[nH]1
- H(+) [hydron]: CHEBI:15378; formula H, charge 1; SMILES [H+]
Reaction SMILES (left to right): *N[C@@H](CC(=O)N[C@@H]1O[C@H](CO)[C@@H](O[C@@H]2O[C@H](CO)[C@@H](O[C@@H]3O[C@H](CO[C@H]4O[C@H](CO)[C@@H](O)[C@H](O)[C@@H]4O[C@@H]4O[C@H](CO)[C@@H](O)[C@H](O)[C@H]4NC(C)=O)[C@@H](O)[C@H](O[C@H]4O[C@H](CO)[C@@H](O)[C@H](O)[C@@H]4O[C@@H]4O[C@H](CO)[C@@H](O)[C@H](O)[C@H]4NC(C)=O)[C@@H]3O)[C@H](O)[C@H]2NC(C)=O)[C@H](O)[C@H]1NC(C)=O)C(*)=O.CC(=O)N[C@H]1[C@@H](OP(=O)([O-])OP(=O)([O-])OC[C@H]2O[C@@H](N3C=CC(=O)NC3=O)[C@H](O)[C@@H]2O)O[C@H](CO)[C@@H](O)[C@@H]1O>>*N[C@@H](CC(=O)N[C@@H]1O[C@H](CO)[C@@H](O[C@@H]2O[C@H](CO)[C@@H](O[C@@H]3O[C@H](CO[C@H]4O[C@H](CO)[C@@H](O)[C@H](O)[C@@H]4O[C@@H]4O[C@H](CO)[C@@H](O)[C@H](O)[C@H]4NC(C)=O)[C@@H](O[C@@H]4O[C@H](CO)[C@@H](O)[C@H](O)[C@H]4NC(C)=O)[C@H](O[C@H]4O[C@H](CO)[C@@H](O)[C@H](O)[C@@H]4O[C@@H]4O[C@H](CO)[C@@H](O)[C@H](O)[C@H]4NC(C)=O)[C@@H]3O)[C@H](O)[C@H]2NC(C)=O)[C@H](O)[C@H]1NC(C)=O)C(*)=O.O=C1C=CN([C@@H]2O[C@H](COP(=O)([O-])OP(=O)([O-])[O-])[C@@H](O)[C@H]2O)C(=O)N1.[H+]
Status: approved, chemically balanced.
Gene Ontology function: GO:0003830 beta-1,4-mannosylglycoprotein 4-beta-N-acetylglucosaminyltransferase activity
Cross-references: MetaCyc 2.4.1.144-RXN; KEGG R05986
Comment: Published in: Enzymatic properties and biological functions of beta1,4-N-acetylglucosaminyltransferase III Ikeda, Y.; Taniguchi, N.; Trends Glycosci. Glycotechnol. 13, 167-176 (2001)

Enzymes curated in Swiss-Prot (3 proteins, 3 organisms):
- Homo sapiens (Human): MGAT3, Beta-1,4-mannosyl-glycoprotein 4-beta-N-acetylglucosaminyltransferase (Q09327; physiological direction left-to-right; experimental; PMID:37632720, PMID:19403558)
- Mus musculus (Mouse): Mgat3, Beta-1,4-mannosyl-glycoprotein 4-beta-N-acetylglucosaminyltransferase (Q10470; physiological direction left-to-right; curator inference; PMID:25592972)
- Rattus norvegicus (Rat): Mgat3, Beta-1,4-mannosyl-glycoprotein 4-beta-N-acetylglucosaminyltransferase (Q02527; physiological direction left-to-right; by similarity)

Literature: PMID:6213618, PMID:8370666, PMID:1325461, PMID:2975180, PMID:6366476
